CRY1 (Homo sapiens): relations recorded in Comparative Toxicogenomics Database

CRY1 is affected by (+)-epicatechin-3-O-gallate [PMID 29061316]; (-)-epigallocatechin 3-gallate [PMID 29061316]; 2,3,7,8-tetrachlorodibenzodioxine [PMID 20106945, 21215274, 21632981, 21889950, 25975270, 26290441]; 2-methylcholine [PMID 21179406]; Enterolactone [PMID 19167446]; N(alpha)-methyl-L-tryptophan [PMID 31054353]; N-acetyl-L-cysteine [PMID 33971260]; N-nitrosodimethylamine [PMID 19031421]; Resveratrol [PMID 23557933]; acrolein [PMID 32699268]; aflatoxin B1 [PMID 27153756]; all-trans-retinoic acid [PMID 33167477]; alpha-pinene [PMID 32699268]; benzene [PMID 16188086]; benzo[a]pyrene [PMID 20504355, 26238291, 27901495]; benzo[a]pyrene diol epoxide I [PMID 19150397]; bisphenol A [PMID 29275510, 32145629, 35192832]; cisplatin [PMID 27392435]; cobalt dichloride [PMID 19376846]; copper(II) sulfate [PMID 19549813]; cortisol [PMID 21980503]; coumestrol [PMID 19167446]; crocidolite asbestos [PMID 29523930]; cyclosporin A [PMID 20106945, 25562108, 27989131]; cylindrospermopsin [PMID 24921660].
CRY1 is affected by doxorubicin [PMID 36634904]; gallic acid [PMID 29061316]; gallocatechin [PMID 29061316]; haloperidol [PMID 27746588]; hydrogen peroxide [PMID 18951874, 29061316, 30316844]; nickel atom [PMID 23195993]; ozone [PMID 32699268]; paracetamol [PMID 22230336, 25704631, 29067470, 33387578, 33971260]; phorbol 13-acetate 12-myristate [PMID 19031421]; polyphenol [PMID 30316844]; potassium dichromate [PMID 11678601]; prednisolone [PMID 16269518]; sunitinib [PMID 31533062]; thapsigargin [PMID 22378314]; trichostatin A [PMID 28542535]; tunicamycin [PMID 22378314]; urethane [PMID 28818685]; valproic acid [PMID 22083351, 25979313, 29154799, 29229235]; volatile organic compound [PMID 32699268].